One subsystem of Staphylococcus aureus N315 (BioModels MODEL2007150001), a genome-scale metabolic model of Staphylococcus aureus: 1 reaction and 1 gene.
The model assigns no subsystems; reactions are grouped by the KEGG pathway of their KEGG reaction, so a group may be only a fragment of its pathway.

1. Chorismate hydroxymutase, EC 5.4.4.2
   Chorismate ⇌ Isochorismate  (cytosol)
   Genes: SA0895
   KEGG R01717

Subsystem: Biosynthesis of siderophore group nonribosomal peptides